sodium arsenite
Rhinella arenarum, Comparative Toxicogenomics Database, MeSH C017947

Sodium arsenite results in increased expression of protein:
- FOS, GSTP1, JUN, MAP2K1, MAP2K2, MAPK1 (PMID 28249226)

Sodium arsenite results in decreased expression of protein:
- CAT, SOD1 (PMID 28249226)
